Reaction: Isochorismate <-> Pyruvate + Salicylate (SABIO-RK)

Pseudomonas aeruginosa: Other carbon-carbon lyases (EC 4.1.99).
  - Isochorismate => Salicylate + Pyruvate; rate law Competitive inhibition; recombinant; pH 7.5, 30 °C; Ki(Isochorismate) 2.2e-06 M, concentration(Isochorismate) 2e-07 to 2e-05 M, concentration(endo-Oxabicyclic diacid) 0 to 1.2e-05 M
Pseudomonas aeruginosa: Other carbon-carbon lyases (EC 4.1.99), pchB (Q51507). Source: Mechanistic insights into the isochorismate pyruvate lyase activity of the catalytically promiscuous PchB from combinatorial mutagenesis and selection (PMID 16036918).
  - Isochorismate => Salicylate + Pyruvate; recombinant; pH 7.5, 30 °C; kcat/Km(Isochorismate) 1.13e+06 ± 1.1e+05 M^-1 s^-1, Km(Isochorismate) 9.5e-07 M, kcat 1.06 ± 0.05 s^-1, concentration(Isochorismate) 3e-07 to 0.0001 M
  - Isochorismate => Pyruvate + Salicylate
  - Isochorismate => Salicylate + Pyruvate